Operon: sanA-yeiS
Species: Escherichia coli K-12 MG1655
Database: RegulonDB 14.5
Location: 2232878-2233839, forward strand
Promoter sequences: the transcription start is the capital letter

Genes in order:
1. sanA (b2144): DUF218 domain-containing protein SanA
2. yeiS (b2145): DUF2542 domain-containing protein YeiS

Transcription units:
- sanA, yeiS. Weak evidence.
